Relations of Homo sapiens GNAI1 in Comparative Toxicogenomics Database, through Pathway Commons

GNAI1 is affected by (-)-epigallocatechin 3-gallate [PMID 22079256]; 2,3,7,8-tetrachlorodibenzodioxine [PMID 20106945, 21632981]; 2,4,6-tribromophenol [PMID 31675489]; 3,3',5,5'-tetrabromobisphenol A [PMID 31675489]; Bisphenol B [PMID 34186270]; Delta(9)-tetrahydrocannabinol [PMID 30733293]; Nor-9-carboxy-delta9-THC [PMID 30521419]; aflatoxin B1 [PMID 27153756, 30157460]; benzo[a]pyrene [PMID 20106945, 21632981, 22316170, 30157460]; benzo[a]pyrene diol epoxide I [PMID 19150397, 20018196]; bisphenol A [PMID 20678512, 31629898]; bisphenol F [PMID 34186270]; cadmium dichloride [PMID 25851441, 33453195]; copper(II) sulfate [PMID 19549813]; coumestrol [PMID 19167446]; crocidolite asbestos [PMID 18687144]; cyclosporin A [PMID 20106945, 25562108]; decabromodiphenyl ether [PMID 31675489]; fonofos [PMID 22847954]; hydrogen peroxide [PMID 23410634]; ivermectin [PMID 32959892]; lead(0) [PMID 28903495]; leflunomide [PMID 28988120]; malathion [PMID 37047231]; menadione [PMID 23410634].
GNAI1 is affected by paracetamol [PMID 21420995]; parathion [PMID 22847954]; phenol red [PMID 31629898]; pinosylvin [PMID 23333577]; potassium chromate [PMID 22079256]; quercetin [PMID 21632981]; terbufos [PMID 22847954]; tert-butyl hydroperoxide [PMID 23410634]; trichostatin A [PMID 24935251]; tris(2-butoxyethyl) phosphate [PMID 29024780]; urethane [PMID 28818685]; valproic acid [PMID 23179753, 24935251, 25979313, 27188386].